# (S)-3-hydroxydodecanoyl-CoA:NAD+ oxidoreductase
KEGG reaction R04741

Equation
(S)-3-Hydroxydodecanoyl-CoA + NAD+ <=> 3-Oxododecanoyl-CoA + NADH + H+

Compounds
- NAD+ (C00003, C21H28N7O14P2)
- NADH (C00004, C21H29N7O14P2)
- H+ (C00080, H)
- (S)-3-Hydroxydodecanoyl-CoA (C05262, C33H58N7O18P3S)
- 3-Oxododecanoyl-CoA (C05263, C33H56N7O18P3S)

Substrate-product pairs
- NAD+ / NADH (RC00001)
- (S)-3-Hydroxydodecanoyl-CoA / 3-Oxododecanoyl-CoA (RC00029)

Pathways
- Fatty acid elongation (map00062)
- Fatty acid degradation (map00071)
- Metabolic pathways (map01100)
- Fatty acid metabolism (map01212)

Modules
- Fatty acid elongation in mitochondria (M00085)
- beta-Oxidation (M00087)

Enzymes
- long-chain-3-hydroxyacyl-CoA dehydrogenase (EC 1.1.1.211)
- 3-hydroxyacyl-CoA dehydrogenase (EC 1.1.1.35)

Orthologs
- 3-hydroxyacyl-CoA dehydrogenase (HADH, K00022): human HADH
- 3-hydroxyacyl-CoA dehydrogenase / enoyl-CoA hydratase / 3-hydroxybutyryl-CoA epimerase (fadJ, K01782): E. coli fadJ
- 3-hydroxyacyl-CoA dehydrogenase / enoyl-CoA hydratase / 3-hydroxybutyryl-CoA epimerase / enoyl-CoA isomerase (fadB, K01825): E. coli fadB
- enoyl-CoA hydratase / 3-hydroxyacyl-CoA dehydrogenase / 3,2-trans-enoyl-CoA isomerase (EHHADH, K07514): human EHHADH
- enoyl-CoA hydratase / long-chain 3-hydroxyacyl-CoA dehydrogenase (HADHA, K07515): human HADHA
- 3-hydroxyacyl-CoA dehydrogenase (fadN, K07516)
- enoyl-CoA hydratase/3-hydroxyacyl-CoA dehydrogenase (MFP2, K10527): Arabidopsis MFP2, AIM1

Cross-references
- RHEA: 31182
